Organism: Lacticaseibacillus casei (strain BL23) (Lactobacillus casei)

Sub-pathway: L-histidine from 5-phospho-alpha-D-ribose 1-diphosphate
Step 1 of 9: ATP phosphoribosyltransferase, gene hisG (LCABL_16560), UniProt B3WED6, EC 2.4.2.17
  1-(5-phospho-beta-D-ribosyl)-ATP + diphosphate = 5-phospho-alpha-D-ribose 1-diphosphate + ATP [RHEA:18473]
  Location: Cytoplasm
  Function: Catalyzes the condensation of ATP and 5-phosphoribose 1-diphosphate to form N'-(5'-phosphoribosyl)-ATP (PR-ATP). Has a crucial role in the pathway because the rate of histidine biosynthesis seems to be controlled primarily by regulation of HisG enzymatic activity.
  Evidence for the pathway: by sequence model
Step 1 of 9: ATP phosphoribosyltransferase regulatory subunit, gene hisZ (LCABL_16570), UniProt B3WED7
  Location: Cytoplasm
  Function: Required for the first step of histidine biosynthesis. May allow the feedback regulation of ATP phosphoribosyltransferase activity by histidine.
  Evidence for the pathway: by sequence model
Step 2 of 9: Phosphoribosyl-ATP pyrophosphatase, gene hisE (LCABL_16490), UniProt B3WEC9, EC 3.6.1.31
  1-(5-phospho-beta-D-ribosyl)-ATP + H2O = 1-(5-phospho-beta-D-ribosyl)-5'-AMP + diphosphate + H(+) [RHEA:22828]
  Location: Cytoplasm
  Evidence for the pathway: by sequence model
Step 3 of 9: Phosphoribosyl-AMP cyclohydrolase, gene hisI (LCABL_16500), UniProt B3WED0, EC 3.5.4.19
  1-(5-phospho-beta-D-ribosyl)-5'-AMP + H2O = 1-(5-phospho-beta-D-ribosyl)-5-[(5-phospho-beta-D-ribosylamino)methylideneamino]imidazole-4-carboxamide [RHEA:20049]
  Cofactors: Mg(2+), Zn(2+)
  Location: Cytoplasm
  Evidence for the pathway: by sequence model
Step 4 of 9: 1-(5-phosphoribosyl)-5-[(5-phosphoribosylamino)methylideneamino] imidazole-4-carboxamide isomerase, gene hisA (LCABL_16520), UniProt B3WED2, EC 5.3.1.16
  1-(5-phospho-beta-D-ribosyl)-5-[(5-phospho-beta-D-ribosylamino)methylideneamino]imidazole-4-carboxamide = 5-[(5-phospho-1-deoxy-D-ribulos-1-ylimino)methylamino]-1-(5-phospho-beta-D-ribosyl)imidazole-4-carboxamide [RHEA:15469]
  Location: Cytoplasm
  Evidence for the pathway: by sequence model
Step 5 of 9: Imidazole glycerol phosphate synthase subunit HisF, gene hisF (LCABL_16510), UniProt B3WED1, EC 4.3.2.10
  5-[(5-phospho-1-deoxy-D-ribulos-1-ylimino)methylamino]-1-(5-phospho-beta-D-ribosyl)imidazole-4-carboxamide + L-glutamine = D-erythro-1-(imidazol-4-yl)glycerol 3-phosphate + 5-amino-1-(5-phospho-beta-D-ribosyl)imidazole-4-carboxamide + L-glutamate + H(+) [RHEA:24793]
  Location: Cytoplasm
  Function: IGPS catalyzes the conversion of PRFAR and glutamine to IGP, AICAR and glutamate. The HisF subunit catalyzes the cyclization activity that produces IGP and AICAR from PRFAR using the ammonia provided by the HisH subunit.
  Evidence for the pathway: by sequence model
Step 5 of 9: Imidazole glycerol phosphate synthase subunit HisH, gene hisH (LCABL_16530), UniProt B3WED3, EC 4.3.2.10, 3.5.1.2
  5-[(5-phospho-1-deoxy-D-ribulos-1-ylimino)methylamino]-1-(5-phospho-beta-D-ribosyl)imidazole-4-carboxamide + L-glutamine = D-erythro-1-(imidazol-4-yl)glycerol 3-phosphate + 5-amino-1-(5-phospho-beta-D-ribosyl)imidazole-4-carboxamide + L-glutamate + H(+) [RHEA:24793]
  L-glutamine + H2O = L-glutamate + NH4(+) [RHEA:15889]
  Location: Cytoplasm
  Evidence for the pathway: by sequence model
Step 6 of 9: Imidazoleglycerol-phosphate dehydratase, gene hisB (LCABL_16540), UniProt B3WED4, EC 4.2.1.19
  D-erythro-1-(imidazol-4-yl)glycerol 3-phosphate = 3-(imidazol-4-yl)-2-oxopropyl phosphate + H2O [RHEA:11040]
  Location: Cytoplasm
  Evidence for the pathway: by sequence model

Pathway: L-histidine biosynthesis (amino-acid biosynthesis) in Lacticaseibacillus casei (strain BL23) (Lactobacillus casei).
